EC 2.2.1.6: acetolactate synthase (BRENDA) (part 6 of 20)
Reaction: 2 pyruvate = 2-acetolactate + CO2

Activators (+):
- no activation by FAD; Enterococcus faecalis [Lee 2013b]
- the enzyme is a FAD-independent catabolic enzyme form; Enterococcus faecalis [Lee 2015]
- 1-methoxy-5-methylphenazinium methyl sulfate; Thermus thermophilus [Cheng 2016]
- 2-mercaptoethanol (stimulates); Euglena gracilis [Oda 1982]
- acetate (increases activity); Leuconostoc mesenteroides [Phalip 1995]
- acetate (stimulates); Bacillus subtilis [Holtzclaw 1975]
- dithiothreitol (stimulates); Euglena gracilis [Oda 1982]
- ethanol (increases activity); Leuconostoc mesenteroides [Phalip 1995]
- NH4+ (200 mM, 1.6fold stimulation); Methanococcus aeolicus [Xing 1994]
- pyruvate; Schoenoplectiella juncoides, Lindernia dubia, Lindernia micrantha, Lindernia procumbens [Uchino 2007a]

Inhibitors (-):
- AHAS from Bacillus anthracis shows strong resistance to three classes of herbicides, the sulfonylurea Londax, the imidazolinone Cadre, and the triazolopyrimidine TP; Bacillus anthracis [Choi 2007b]
- IC50 values of herbicides with mutant enzymes, overview; Nicotiana tabacum [Le 2005c]
- bulky substitutions in ortho-position of the sulfamoyl group in N-[(4-chloropyrimidin-2-yl)carbamoyl]benzenesulfonamide may enhance inhibitory activity. Negative charge distributed over a large surface area may enhance this activity. For better activity, the number of electronegative atoms present in the molecule should be high; Escherichia coli [Roy 2009]
- computational database screening for non-sulfonylurea inhibitors of AHAS, overview; Brassica rapa subsp. oleifera [Wang 2007]
- enzyme mutation P197E causes chick weed plant resistance to ALS inhibitors in population WRR04; Myosoton aquaticum [Liu 2015]
- feedback inhibition takes place in the holoenzyme containing the regulatory and the catalytic subunits. The branched-chain amino acids are believed to bind only to the regulatory subunit and inhibit the enzyme; Pseudomonas aeruginosa, Saccharomyces cerevisiae, Salmonella enterica subsp. enterica serovar Typhimurium [Gokhale 2015]
- feedback inhibition takes place in the holoenzyme containing the regulatory and the catalytic subunits. The branched-chain amino acids are believed to bind only to the regulatory subunit and inhibit the enzyme. Certain imidazolinones show significant activity against the bacterial enzyme with Ki values of below 0.11 mM. Molecular docking of benzoyl ester compounds. AHAS-inhibitors and the probable binding pattern; feedback inhibition takes place in the holoenzyme containing the regulatory and the catalytic subunits. The branched-chain amino acids are believed to bind only to the regulatory subunit and inhibit the enzyme. Certain imidazolinones show significant activity against the bacterial enzyme with Ki values of below 0.11 mM. Molecular docking of benzoyl ester compounds. AHAS-inhibitors and the probable binding pattern; feedback inhibition takes place in the holoenzyme containing the regulatory and the catalytic subunits. The branched-chain amino acids are believed to bind only to the regulatory subunit and inhibit the enzyme. Certain imidazolinones show significant activity against the bacterial enzyme with Ki values of below 0.11 mM. Molecular docking of benzoyl ester compounds. AHAS-inhibitors and the probable binding pattern; Escherichia coli [Gokhale 2015]
- inhibition kinetics or recombinant wild.type and reconstituted isozymes AHAS I; Escherichia coli [Vinogradov 2006]
- inhibitor library screening; Haemophilus influenzae [Choi 2007a]
- inhibitor synthesis, overview. Determination of ligand-receptor interaction and resistance mechanism in AHAS-sulfonylurea herbicide system, molecular modeling, overview; Escherichia coli [Yu 2007]
- isozyme AHAS II is not feedback inhibited; Escherichia coli [Chipman 2006]
- leucine had negligible effect on the activity; Haloferax volcanii [Vyazmensky 2000]
- ligand binding structures, and inhibition mechanism, overview; Arabidopsis thaliana, Brassica napus, Gossypium hirsutum, Helianthus annuus, Nicotiana tabacum [Duggleby 2008]
- mechanism and potency of enzyme inhibition by sulfonylurea herbicides, overview; Mycobacterium tuberculosis [Choi 2006]
- molecular docking of inhibitor molecules to the enzyme crystal structure, 3D-QSAR modeling, overview; Saccharomyces cerevisiae [He 2007]
- no effect: Mn2+, Mg2+, Ca2+; Leuconostoc lactis [Carroll 1999]
- no inhibition by N-phthalyl-L-leucine, N-phthalyl-L-norleucine, N-phthalyl-L-phenylglycine, N-phthalyl-L-norvaline, N-phthalyl-L-glycine, N-phthalyl-L-alanine, crude enzyme preparation; Zea mays [Huppatz 1985b]
- not inhibited by bensulfuron methyl; Mycobacterium tuberculosis [Gokhale 2015]
- screening of 100 sulfonylurea analogues for antimycobacterial activity, minimal inhibitory concentrations, overview; Mycobacterium avium, Mycobacterium kansasii, Mycobacterium tuberculosis, Mycobacteroides abscessus [Sohn 2008]
- screening of chemical libraries for effective inhibitors of the enzyme, overview; Mycobacterium tuberculosis [Choi 2005]
- single stranded DNA aptamers Apt1 (CGAGTGAGGGCGAGGCGCGCTCCTGCCGGT) and Apt6 (CGGCCAGGGGACGAGCGCGCCCTGATCGTG) demonstrate the greatest inhibitory potential against the enzyme activity with IC50 values in the low nanomolar range (28.94 and 22.35 nM respectively). Aptamers Apt2, Apt3 and Apt4 show moderate to lower inhibition specificities; Mycobacterium tuberculosis [Baig 2015]
- the majority of soil bacteria contain only one functional acetohydroxyacid synthase enzyme sensitive to sulfonylurea herbicides; uncultured bacterium [Nelson 2008]
- (2E)-3,3'-dioxo-1,1',3,3'-tetrahydro-2,2'-biindole-5,5'-disulfonate (inhibition profile and inhibition of root growth, overview); Brassica rapa subsp. oleifera [Wang 2007]
- (5-bromo-2-[[([2-[(2-chloroethoxy)methyl]phenyl]sulfonyl)carbamoyl]amino]pyrimidin-4-yl)methyl benzoate; Escherichia coli [Yu 2007]
- (5-bromo-2-[[([2-[(2-chloroethoxy)methyl]phenyl]sulfonyl)carbamoyl]amino]pyrimidin-4-yl)methyl phenylacetate; Escherichia coli [Yu 2007]
- (5-bromo-2-[[([2-[(2-chloroethoxy)methyl]phenyl]sulfonyl)carbamoyl]amino]pyrimidin-4-yl)methyl prop-2-enoate; Escherichia coli [Yu 2007]
- 1-(4,6-dimethoxypyrimidin-2-yl)-5-methoxymethyl-N-(2-isopropyl-6-nitrophenyl)-1H-1,2,4-triazole-3-sulfonamide; Escherichia coli [Pham 2010]
- 1-(4,6-dimethoxypyrimidin-2-yl)-5-methyl-N-(2-isopropyl-6-nitrophenyl)-1H-1,2,4-triazole-3-sulfonamide; Escherichia coli [Pham 2010]
- 1-(4,6-dimethoxypyrimidin-2-yl)-5-methylthio-N-(2-chloro-6-fluorophenyl)-1H-1,2,4-triazole-3-sulfonamide; Escherichia coli [Pham 2010]
- 1-(4-chloro-6-methoxypyrimidin-2-yl)-5-methoxy-N-(2-methyl-6-nitrophenyl)-1H-1,2,4-triazole-3-sulfonamide; Escherichia coli [Pham 2010]
- 1-methoxy-1-oxopropan-2-yl 3-[(4,6-dimethoxypyrimidin-2-yl)oxy]-5-methyl[1,1'-biphenyl]-2-carboxylate; Arabidopsis thaliana [Li 2018]
- 2'-chloro-3-[(4,6-dimethoxypyrimidin-2-yl)oxy]-5-methylbiphenyl-2-carboxylic acid; Arabidopsis thaliana [Li 2018]
- 2,3-dichloro-6-[(4,6-dimethoxypyrimidin-2-yl)oxy]benzoic acid; Saccharomyces cerevisiae [He 2007]
- 2-(1,1-dihydroxyethyl)-6-[(4,6-dimethoxypyrimidin-2-yl)oxy]benzoic acid; Saccharomyces cerevisiae [He 2007]
- 2-(2,3-dichlorophenoxy)-6-[(4,6-dimethoxy-1,3,5-triazin-2-yl)oxy]benzoic acid; Arabidopsis thaliana [Qu 2017]
- 2-(2,3-difluorophenoxy)-6-[(4,6-dimethoxy-1,3,5-triazin-2-yl)oxy]benzoic acid; Arabidopsis thaliana [Qu 2017]
- 2-(2,4-dichlorophenoxy)-6-[(4,6-dimethoxy-1,3,5-triazin-2-yl)oxy]benzoic acid; Arabidopsis thaliana [Qu 2017]
- 2-(2,4-difluorophenoxy)-6-[(4,6-dimethoxy-1,3,5-triazin-2-yl)oxy]benzoic acid; Arabidopsis thaliana [Qu 2017]
- 2-(2,5-dichlorophenoxy)-6-[(4,6-dimethoxy-1,3,5-triazin-2-yl)oxy]benzoic acid; Arabidopsis thaliana [Qu 2017]
- 2-(2,5-difluorophenoxy)-6-[(4,6-dimethoxy-1,3,5-triazin-2-yl)oxy]benzoic acid; Arabidopsis thaliana [Qu 2017]
- 2-(2-bromo-4-fluorophenoxy)-6-[(4,6-dimethoxy-1,3,5-triazin-2-yl)oxy]benzoic acid; Arabidopsis thaliana [Qu 2017]
- 2-(2-bromobenzyl)-8-[(4,6-dimethoxypyrimidin-2-yl)oxy]-4-methylphthalazin-1(2H)-one; Saccharomyces cerevisiae [He 2007]
- 2-(2-bromophenoxy)-6-[(4,6-dimethoxy-1,3,5-triazin-2-yl)oxy]benzoic acid; Arabidopsis thaliana [Qu 2017]
- 2-(2-chloro-4-methylphenoxy)-6-[(4,6-dimethoxy-1,3,5-triazin-2-yl)oxy]benzoic acid; Arabidopsis thaliana [Qu 2017]
- 2-(2-chlorobenzyl)-8-[(4,6-dimethoxypyrimidin-2-yl)oxy]-4-methylphthalazin-1(2H)-one; Saccharomyces cerevisiae [He 2007]
- 2-(2-chloroethoxy)-N-[(4,6-dimethoxypyrimidin-2-yl)carbamoyl]benzenesulfonamide; Escherichia coli [Yu 2007]
- 2-(2-chloroethoxy)-N-[(4,6-dimethylpyrimidin-2-yl)carbamoyl]benzenesulfonamide; Escherichia coli [Yu 2007]
- 2-(2-chlorophenoxy)-6-[(4,6-dimethoxy-1,3,5-triazin-2-yl)oxy]benzoic acid; Arabidopsis thaliana [Qu 2017]
- 2-(3-bromo-4-fluorophenoxy)-6-[(4,6-dimethoxy-1,3,5-triazin-2-yl)oxy]benzoic acid; Arabidopsis thaliana [Qu 2017]
- 2-(3-chlorobenzyl)-8-[(4,6-dimethoxypyrimidin-2-yl)oxy]-4-methylphthalazin-1(2H)-one; Saccharomyces cerevisiae [He 2007]
- 2-(3-chlorophenoxy)-6-[(4,6-dimethoxy-1,3,5-triazin-2-yl)oxy]benzoic acid; Arabidopsis thaliana [Qu 2017]
- 2-(3-fluorophenyl)-4-oxoquinazolin-3(4H)-yl 3-(trifluoromethyl)benzoate (30% inhibition at 0.1 mM); Mycobacterium tuberculosis [Lu 2015]
- 2-(3-fluorophenyl)-4-oxoquinazolin-3(4H)-yl 3-chlorobenzoate (42.5% inhibition at 0.1 mM); Mycobacterium tuberculosis [Lu 2015]
- 2-(3-fluorophenyl)-4-oxoquinazolin-3(4H)-yl 3-fluorobenzoate (72% inhibition at 0.1 mM); Mycobacterium tuberculosis [Lu 2015]
- 2-(3-fluorophenyl)-4-oxoquinazolin-3(4H)-yl 3-methoxybenzoate (28% inhibition at 0.1 mM); Mycobacterium tuberculosis [Lu 2015]
- 2-(3-fluorophenyl)-4-oxoquinazolin-3(4H)-yl benzoate (26% inhibition at 0.1 mM); Mycobacterium tuberculosis [Lu 2015]
- 2-(3-methoxyphenyl)-4-oxoquinazolin-3(4H)-yl 3-(trifluoromethyl)benzoate (73.2% inhibition at 0.1 mM); Mycobacterium tuberculosis [Lu 2015]
- 2-(3-methoxyphenyl)-4-oxoquinazolin-3(4H)-yl 3-chlorobenzoate (23.5% inhibition at 0.1 mM); Mycobacterium tuberculosis [Lu 2015]
- 2-(3-methoxyphenyl)-4-oxoquinazolin-3(4H)-yl 3-nitrobenzoate (94% inhibition at 0.1 mM); Mycobacterium tuberculosis [Lu 2015]
- 2-(4-bromo-3-methylphenoxy)-6-[(4,6-dimethoxy-1,3,5-triazin-2-yl)oxy]benzoic acid; Arabidopsis thaliana [Qu 2017]
- 2-(4-chloro-2-fluorophenoxy)-6-[(4,6-dimethoxy-1,3,5-triazin-2-yl)oxy]benzoic acid; Arabidopsis thaliana [Qu 2017]
- 2-(4-chloro-2-methylphenoxy)-6-[(4,6-dimethoxy-1,3,5-triazin-2-yl)oxy]benzoic acid; Arabidopsis thaliana [Qu 2017]
- 2-(4-chloro-3-methylphenoxy)-6-[(4,6-dimethoxy-1,3,5-triazin-2-yl)oxy]benzoic acid; Arabidopsis thaliana [Qu 2017]
- 2-(4-chlorobenzyl)-8-[(4,6-dimethoxypyrimidin-2-yl)oxy]-4-methylphthalazin-1(2H)-one; Saccharomyces cerevisiae [He 2007]
- 2-(4-chlorophenoxy)-6-[(4,6-dimethoxy-1,3,5-triazin-2-yl)oxy]benzoic acid; Arabidopsis thaliana [Qu 2017]
- 2-(5-chloropyridin-3-yl)-6-[(4,6-dimethoxypyrimidin-2-yl)oxy]-4-methylbenzoic acid; Arabidopsis thaliana [Li 2018]
- 2-(5-ethyl-3-methylpyridin-2-yl)-5-isopropyl-5-methyl-3,5-dihydro-4H-imidazol-4-one; Nicotiana tabacum [Yoon 2002]
- 2-(5-ethyl-3-methylpyridin-2-yl)-5-isopropyl-5-methyl-3,5-dihydro-4H-imidazol-4-one (i.e. Cadre); Nicotiana tabacum [Oh 2001, Le 2005a]
- 2-(5-ethyl-3-methylpyridin-2-yl)-5-isopropyl-5-methyl-3,5-dihydro-4H-imidazol-4-one (wild-type, 50% inhibition at 0.00318 mM, mutant C411S, 50% inhibition at 0.00426 mM, mutant C607S, 50% inhibition at 0.00099 mM); Nicotiana tabacum [Shin 2000]
- 2-(6-chloropyridin-3-yl)-6-[(4,6-dimethoxypyrimidin-2-yl)oxy]-4-methylbenzoic acid; Arabidopsis thaliana [Li 2018]
- 2-(difluoromethoxy)-6-[(4,6-dimethoxypyrimidin-2-yl)oxy]benzoic acid; Saccharomyces cerevisiae [He 2007]
- 2-[(2-chloroethoxy)methyl]-N-[(4-chloropyrimidin-2-yl)carbamoyl]benzenesulfonamide; Escherichia coli [Yu 2007]
- 2-[(2-chloroethoxy)methyl]-N-[(4-methylpyrimidin-2-yl)carbamoyl]benzenesulfonamide; Escherichia coli [Yu 2007]
- 2-[(4,6-dimethoxy-1,3,5-triazin-2-yl)oxy]-6-(2-fluoro-3-methylphenoxy)benzoic acid; Arabidopsis thaliana [Qu 2017]
- 2-[(4,6-dimethoxy-1,3,5-triazin-2-yl)oxy]-6-(2-fluoro-4-methylphenoxy)benzoic acid; Arabidopsis thaliana [Qu 2017]
- 2-[(4,6-dimethoxy-1,3,5-triazin-2-yl)oxy]-6-(2-fluoro-5-methylphenoxy)benzoic acid; Arabidopsis thaliana [Qu 2017]
- 2-[(4,6-dimethoxy-1,3,5-triazin-2-yl)oxy]-6-(2-fluorophenoxy)benzoic acid; Arabidopsis thaliana [Qu 2017]
- 2-[(4,6-dimethoxy-1,3,5-triazin-2-yl)oxy]-6-(3-fluorophenoxy)benzoic acid; Arabidopsis thaliana [Qu 2017]
- 2-[(4,6-dimethoxy-1,3,5-triazin-2-yl)oxy]-6-(3-methylphenoxy)benzoic acid; Arabidopsis thaliana [Qu 2017]
- 2-[(4,6-dimethoxy-1,3,5-triazin-2-yl)oxy]-6-(4-fluorophenoxy)benzoic acid; Arabidopsis thaliana [Qu 2017]
- 2-[(4,6-dimethoxy-1,3,5-triazin-2-yl)oxy]-6-(4-methylphenoxy)benzoic acid; Arabidopsis thaliana [Qu 2017]
- 2-[(4,6-dimethoxy-1,3,5-triazin-2-yl)oxy]-6-(naphthalen-2-yloxy)benzoic acid; Arabidopsis thaliana [Qu 2017]
- 2-[(4,6-dimethoxy-1,3,5-triazin-2-yl)oxy]-6-phenoxybenzoic acid; Arabidopsis thaliana [Qu 2017]
- 2-[(4,6-dimethoxypyrimidin-2-yl)oxy]-3-fluorobenzoic acid; Saccharomyces cerevisiae [He 2007]
- 2-[(4,6-dimethoxypyrimidin-2-yl)oxy]-3-methylbenzoic acid; Saccharomyces cerevisiae [He 2007]
- 2-[(4,6-dimethoxypyrimidin-2-yl)oxy]-4-methyl-6-(5-methylpyridin-3-yl)benzoic acid; Arabidopsis thaliana [Li 2018]
- 2-[(4,6-dimethoxypyrimidin-2-yl)oxy]-4-methyl-6-(naphthalen-2-yl)benzoic acid; Arabidopsis thaliana [Li 2018]
- 2-[(4,6-dimethoxypyrimidin-2-yl)oxy]-4-methyl-6-(pyridin-3-yl)benzoic acid; Arabidopsis thaliana [Li 2018]
- 2-[(4,6-dimethoxypyrimidin-2-yl)oxy]-4-methyl-6-(pyrimidin-5-yl)benzoic acid; Arabidopsis thaliana [Li 2018]
- 2-[(4,6-dimethoxypyrimidin-2-yl)oxy]-5-(methylsulfanyl)benzoic acid; Saccharomyces cerevisiae [He 2007]
- 2-[(4,6-dimethoxypyrimidin-2-yl)oxy]-5-ethylbenzoic acid; Saccharomyces cerevisiae [He 2007]
- 2-[(4,6-dimethoxypyrimidin-2-yl)oxy]-5-ethynylbenzoic acid; Saccharomyces cerevisiae [He 2007]
- 2-[(4,6-dimethoxypyrimidin-2-yl)oxy]-5-fluorobenzoic acid; Saccharomyces cerevisiae [He 2007]
- 2-[(4,6-dimethoxypyrimidin-2-yl)oxy]-5-hydroxybenzoic acid; Saccharomyces cerevisiae [He 2007]
- 2-[(4,6-dimethoxypyrimidin-2-yl)oxy]-5-iodobenzoic acid; Saccharomyces cerevisiae [He 2007]
- 2-[(4,6-dimethoxypyrimidin-2-yl)oxy]-5-methoxybenzoic acid; Saccharomyces cerevisiae [He 2007]
- 2-[(4,6-dimethoxypyrimidin-2-yl)oxy]-5-methylbenzoic acid; Saccharomyces cerevisiae [He 2007]
- 2-[(4,6-dimethoxypyrimidin-2-yl)oxy]-5-nitrobenzoic acid; Saccharomyces cerevisiae [He 2007]
- 2-[(4,6-dimethoxypyrimidin-2-yl)oxy]-6-(1-methylethoxy)benzoic acid; Saccharomyces cerevisiae [He 2007]
- 2-[(4,6-dimethoxypyrimidin-2-yl)oxy]-6-(1H-pyrrol-1-yl)benzoic acid; Saccharomyces cerevisiae [He 2007]
- 2-[(4,6-dimethoxypyrimidin-2-yl)oxy]-6-(2-methoxypyrimidin-5-yl)-4-methylbenzoic acid; Arabidopsis thaliana [Li 2018]
- 2-[(4,6-dimethoxypyrimidin-2-yl)oxy]-6-(3,5-dimethyl-1,2-oxazol-4-yl)-4-methylbenzoic acid; Arabidopsis thaliana [Li 2018]
- 2-[(4,6-dimethoxypyrimidin-2-yl)oxy]-6-(6-fluoropyridin-3-yl)-4-methylbenzoic acid; Arabidopsis thaliana [Li 2018]
- 2-[(4,6-dimethoxypyrimidin-2-yl)oxy]-6-(ethylsulfanyl)benzoic acid; Saccharomyces cerevisiae [He 2007]
- 2-[(4,6-dimethoxypyrimidin-2-yl)oxy]-6-(furan-2-yl)-4-methylbenzoic acid; Arabidopsis thaliana [Li 2018]
- 2-[(4,6-dimethoxypyrimidin-2-yl)oxy]-6-(furan-3-yl)-4-methylbenzoic acid; Arabidopsis thaliana [Li 2018]
- 2-[(4,6-dimethoxypyrimidin-2-yl)oxy]-6-(methylsulfanyl)benzoic acid; Saccharomyces cerevisiae [He 2007]
- 2-[(4,6-dimethoxypyrimidin-2-yl)oxy]-6-(methylsulfonyl)benzoic acid; Saccharomyces cerevisiae [He 2007]
- 2-[(4,6-dimethoxypyrimidin-2-yl)oxy]-6-(phenylcarbonyl)benzoic acid; Saccharomyces cerevisiae [He 2007]
- 2-[(4,6-dimethoxypyrimidin-2-yl)oxy]-6-(propylsulfanyl)benzoic acid; Saccharomyces cerevisiae [He 2007]
- 2-[(4,6-dimethoxypyrimidin-2-yl)oxy]-6-(trifluoromethoxy)benzoic acid; Saccharomyces cerevisiae [He 2007]
- 2-[(4,6-dimethoxypyrimidin-2-yl)oxy]-6-ethoxybenzoic acid; Saccharomyces cerevisiae [He 2007]
- 2-[(4,6-dimethoxypyrimidin-2-yl)oxy]-6-ethylbenzoic acid; Saccharomyces cerevisiae [He 2007]
- 2-[(4,6-dimethoxypyrimidin-2-yl)oxy]-6-fluorobenzoic acid; Saccharomyces cerevisiae [He 2007]
- 2-[(4,6-dimethoxypyrimidin-2-yl)oxy]-6-iodobenzoic acid; Saccharomyces cerevisiae [He 2007]
- 2-[(4,6-dimethoxypyrimidin-2-yl)oxy]-6-methoxybenzoic acid; Saccharomyces cerevisiae [He 2007]
- 2-[(4,6-dimethoxypyrimidin-2-yl)oxy]-6-methylbenzoic acid; Saccharomyces cerevisiae [He 2007]
- 2-[(4,6-dimethoxypyrimidin-2-yl)oxy]-6-nitrobenzoic acid; Saccharomyces cerevisiae [He 2007]
- 2-[(4,6-dimethoxypyrimidin-2-yl)oxy]-6-phenoxybenzoic acid; Saccharomyces cerevisiae [He 2007]
- 2-[(4,6-dimethoxypyrimidin-2-yl)oxy]-6-propoxybenzoic acid; Saccharomyces cerevisiae [He 2007]
- 2-[(4,6-dimethoxypyrimidin-2-yl)oxy]-6-propylbenzoic acid; Saccharomyces cerevisiae [He 2007]
- 2-[(4,6-dimethoxypyrimidin-2-yl)oxy]benzoic acid; Saccharomyces cerevisiae [He 2007]
- 2-[(4,6-dimethoxypyrimidin-2-yl)sulfanyl]-6-(1-methylethoxy)benzoic acid; Saccharomyces cerevisiae [He 2007]
- 2-[(4,6-dimethoxypyrimidin-2-yl)sulfanyl]-6-(ethylsulfanyl)benzoic acid; Saccharomyces cerevisiae [He 2007]
- 2-[(4,6-dimethoxypyrimidin-2-yl)sulfanyl]-6-(methylsulfanyl)benzoic acid; Saccharomyces cerevisiae [He 2007]
- 2-[(4,6-dimethoxypyrimidin-2-yl)sulfanyl]-6-(phenylcarbonyl)benzoic acid; Saccharomyces cerevisiae [He 2007]
- 2-[(4,6-dimethoxypyrimidin-2-yl)sulfanyl]-6-(propylsulfanyl)benzoic acid; Saccharomyces cerevisiae [He 2007]
- 2-[(4,6-dimethoxypyrimidin-2-yl)sulfanyl]-6-(trifluoromethyl)benzoic acid; Saccharomyces cerevisiae [He 2007]
- 2-[(4,6-dimethoxypyrimidin-2-yl)sulfanyl]-6-ethoxybenzoic acid; Saccharomyces cerevisiae [He 2007]
- 2-[(4,6-dimethoxypyrimidin-2-yl)sulfanyl]-6-fluorobenzoic acid; Saccharomyces cerevisiae [He 2007]
- 2-[(4,6-dimethoxypyrimidin-2-yl)sulfanyl]-6-iodobenzoic acid; Saccharomyces cerevisiae [He 2007]
- 2-[(4,6-dimethoxypyrimidin-2-yl)sulfanyl]-6-methoxybenzoic acid; Saccharomyces cerevisiae [He 2007]
- 2-[(4,6-dimethoxypyrimidin-2-yl)sulfanyl]-6-methylbenzoic acid; Saccharomyces cerevisiae [He 2007]
- 2-[(4,6-dimethoxypyrimidin-2-yl)sulfanyl]-6-nitrobenzoic acid; Saccharomyces cerevisiae [He 2007]
- 2-[(4,6-dimethoxypyrimidin-2-yl)sulfanyl]-6-phenoxybenzoic acid; Saccharomyces cerevisiae [He 2007]
- 2-[(4,6-dimethoxypyrimidin-2-yl)sulfanyl]-6-propoxybenzoic acid; Saccharomyces cerevisiae [He 2007]
- 2-[(4,6-dimethoxypyrimidin-2-yl)sulfanyl]benzoic acid; Saccharomyces cerevisiae [He 2007]
- 2-[([1,1'-biphenyl]-4-yl)oxy]-6-[(4,6-dimethoxy-1,3,5-triazin-2-yl)oxy]benzoic acid; Arabidopsis thaliana [Qu 2017]
- 2-[[(4-chloro-6-methoxypyrimidin-2-yl)carbamoyl]sulfamoyl]-N,N-dimethylbenzamide; Escherichia coli [Yu 2007]
- 2-acetyl-6-[(4,6-dimethoxypyrimidin-2-yl)oxy]benzoic acid; Saccharomyces cerevisiae [He 2007]
- 2-acetyl-6-[(4,6-dimethoxypyrimidin-2-yl)sulfanyl]benzoic acid; Saccharomyces cerevisiae [He 2007]
- 2-amino-6-[(4,6-dimethoxypyrimidin-2-yl)oxy]benzoic acid; Saccharomyces cerevisiae [He 2007]
- 2-bromo-6-[(4,6-dimethoxypyrimidin-2-yl)oxy]benzoic acid; Saccharomyces cerevisiae [He 2007]
- 2-bromo-6-[(4,6-dimethoxypyrimidin-2-yl)sulfanyl]benzoic acid; Saccharomyces cerevisiae [He 2007]
- 2-bromo-N-[(4,6-dimethoxypyrimidin-2-yl)carbamoyl]-6-nitrobenzenesulfonamide; Amaranthus retroflexus, Brassica napus, Digitaria adscendens, Echinochloa crus-galli [Wei 2017]
- 2-bromo-N-[(4,6-dimethoxypyrimidin-2-yl)carbamoyl]-6-nitrobenzenesulfonamide (67.5% inhibition at 10 mg/l); Arabidopsis thaliana [Wei 2017]
- 2-bromo-N-[(4-methoxy-6-methyl-1,3,5-triazin-2-yl)carbamoyl]-6-nitrobenzenesulfonamide; Amaranthus retroflexus, Brassica napus, Digitaria adscendens, Echinochloa crus-galli [Wei 2017]
- 2-bromo-N-[(4-methoxy-6-methyl-1,3,5-triazin-2-yl)carbamoyl]-6-nitrobenzenesulfonamide (68.9% inhibition at 10 mg/l); Arabidopsis thaliana [Wei 2017]
- 2-bromo-N-[(4-methoxy-6-methylpyrimidin-2-yl)carbamoyl]-6-nitrobenzenesulfonamide; Amaranthus retroflexus, Brassica napus, Digitaria adscendens, Echinochloa crus-galli [Wei 2017]
- 2-bromo-N-[(4-methoxy-6-methylpyrimidin-2-yl)carbamoyl]-6-nitrobenzenesulfonamide (64.8% inhibition at 10 mg/l); Arabidopsis thaliana [Wei 2017]
- 2-bromopyruvate; Nicotiana tabacum [Lee 2002]
- 2-butoxy-6-[(4,6-dimethoxypyrimidin-2-yl)oxy]benzoic acid; Saccharomyces cerevisiae [He 2007]
- 2-butyl-8-[(4,6-dimethoxypyrimidin-2-yl)oxy]-4-methylphthalazin-1(2H)-one; Saccharomyces cerevisiae [He 2007]
- 2-chloro-3-oxocyclohex-1-en-1-yl 3-(trifluoromethyl)benzoate; Mycobacterium tuberculosis [Gokhale 2015]
- 2-chloro-3-oxocyclohex-1-en-1-yl-3-(trifluoromethyl)benzoate; Escherichia coli [Gokhale 2015]
- 2-chloro-5,5-dimethyl-3-oxocyclohex-1-en-1-yl 4-chlorobenzoate; Mycobacterium tuberculosis [Gokhale 2015]
- 2-chloro-5,5-dimethyl-3-oxocyclohex-1-en-1-yl 4-chlorobenzoic acid (no inhibition by bensulfuron methyl. Feedback inhibition takes place in the holoenzyme containing the regulatory and the catalytic subunits. The branched-chain amino acids are believed to bind only to the regulatory subunit and inhibit the enzyme. Molecular docking of benzoyl ester compounds. AHAS-inhibitors and the probable binding pattern); Mycobacterium tuberculosis [Gokhale 2015]
- 2-chloro-5,5-dimethyl-3-oxocyclohex-1-en-1-yl 4-chlorobenzoic acid ester; Escherichia coli [Gokhale 2015]
- 2-chloro-6-(methoxycarbonyl)-5,5-dimethyl-3-oxocyclohex-1-en-1-yl 4-chlorobenzoate; Mycobacterium tuberculosis [Gokhale 2015]
- 2-chloro-6-[(4,6-dimethoxypyrimidin-2-yl)oxy]benzoic acid; Saccharomyces cerevisiae [He 2007]
- 2-chloro-6-[(4,6-dimethoxypyrimidin-2-yl)sulfanyl]benzoic acid; Saccharomyces cerevisiae [He 2007]
- 2-chloro-6-methoxycarbonyl-5,5-dimethyl-3-oxocyclohex-1-en-1-yl 4-chlorobenzoate; Escherichia coli [Gokhale 2015]
- 2-chloro-N-(4-chloro-3-[[(4-methoxypyrimidin-2-yl)carbamoyl]sulfamoyl]phenyl)acetamide; Mycobacterium tuberculosis [Gokhale 2015]
- 2-chloro-N-(4-chloro-3-[[(4-methylpyrimidin-2-yl)carbamoyl]sulfamoyl]phenyl)acetamide; Mycobacterium tuberculosis [Gokhale 2015]
- 2-chloro-N-([4-(methylamino)-6-[(1-methylethyl)sulfanyl]-1,3,5-triazin-2-yl]carbamoyl)benzenesulfonamide; Escherichia coli [Yu 2007]
- 2-chloro-N-[(4,6-dimethoxypyrimidin-2-yl)carbamoyl]-6-nitrobenzenesulfonamide; Amaranthus retroflexus, Brassica napus, Digitaria adscendens, Echinochloa crus-galli [Wei 2017]
- 2-chloro-N-[(4,6-dimethoxypyrimidin-2-yl)carbamoyl]-6-nitrobenzenesulfonamide (69.9% inhibition at 10 mg/l); Arabidopsis thaliana [Wei 2017]
- 2-chloro-N-[(4,6-dimethoxypyrimidin-2-yl)carbamoyl]benzenesulfonamide; Escherichia coli [Yu 2007]
- 2-chloro-N-[(4,6-dimethylpyrimidin-2-yl)carbamoyl]-6-nitrobenzenesulfonamide; Amaranthus retroflexus, Brassica napus, Digitaria adscendens, Echinochloa crus-galli [Wei 2017]
- 2-chloro-N-[(4,6-dimethylpyrimidin-2-yl)carbamoyl]-6-nitrobenzenesulfonamide (68.2% inhibition at 10 mg/l); Arabidopsis thaliana [Wei 2017]
- 2-chloro-N-[(4,6-dimethylpyrimidin-2-yl)carbamoyl]benzenesulfonamide; Escherichia coli [Yu 2007]
- 2-chloro-N-[(4-chloro-6-methoxypyrimidin-2-yl)carbamoyl]-6-nitrobenzenesulfonamide; Amaranthus retroflexus, Brassica napus, Digitaria adscendens, Echinochloa crus-galli [Wei 2017]
- 2-chloro-N-[(4-chloro-6-methoxypyrimidin-2-yl)carbamoyl]-6-nitrobenzenesulfonamide (62.2% inhibition at 10 mg/l); Arabidopsis thaliana [Wei 2017]
- 2-chloro-N-[(4-methoxy-6-methyl-1,3,5-triazin-2-yl)carbamoyl]-6-nitrobenzenesulfonamide; Amaranthus retroflexus, Brassica napus, Digitaria adscendens, Echinochloa crus-galli [Wei 2017]
- 2-chloro-N-[(4-methoxy-6-methyl-1,3,5-triazin-2-yl)carbamoyl]-6-nitrobenzenesulfonamide (64.1% inhibition at 10 mg/l); Arabidopsis thaliana [Wei 2017]
- 2-chloro-N-[(4-methoxy-6-methyl-1,3,5-triazin-2-yl)carbamoyl]benzenesulfonamide; Escherichia coli [Yu 2007]
- 2-chloro-N-[(4-methoxy-6-methylpyrimidin-2-yl)carbamoyl]-6-nitrobenzenesulfonamide; Amaranthus retroflexus, Brassica napus, Digitaria adscendens, Echinochloa crus-galli [Wei 2017]
- 2-chloro-N-[(4-methoxy-6-methylpyrimidin-2-yl)carbamoyl]-6-nitrobenzenesulfonamide (62.2% inhibition at 10 mg/l); Arabidopsis thaliana [Wei 2017]
- 2-chloro-N-[(4-methylpyrimidin-2-yl)carbamoyl]-6-nitrobenzenesulfonamide; Amaranthus retroflexus, Brassica napus, Digitaria adscendens, Echinochloa crus-galli [Wei 2017]
- 2-chloro-N-[(4-methylpyrimidin-2-yl)carbamoyl]-6-nitrobenzenesulfonamide (67.7% inhibition at 10 mg/l); Arabidopsis thaliana [Wei 2017]
- 2-chloro-N-[[4-(ethylsulfanyl)-6-(methylamino)-1,3,5-triazin-2-yl]carbamoyl]benzenesulfonamide; Escherichia coli [Yu 2007]
- 2-chloro-N-[[4-(ethylsulfanyl)-6-methoxy-1,3,5-triazin-2-yl]carbamoyl]benzenesulfonamide; Escherichia coli [Yu 2007]
- 2-chloro-N-[[4-(ethylsulfanyl)-6-methylpyrimidin-2-yl]carbamoyl]benzenesulfonamide; Escherichia coli [Yu 2007]
- 2-chloro-N-[[4-(methylamino)-6-(methylsulfanyl)-1,3,5-triazin-2-yl]carbamoyl]benzenesulfonamide; Escherichia coli [Yu 2007]
- 2-chloro-N-[[4-methoxy-6-(methylsulfanyl)pyrimidin-2-yl]carbamoyl]benzenesulfonamide; Escherichia coli [Yu 2007]
- 2-chloro-N-[[4-methoxy-6-(propylsulfanyl)-1,3,5-triazin-2-yl]carbamoyl]benzenesulfonamide; Escherichia coli [Yu 2007]
- 2-chloro-N-[[4-methyl-6-(propylsulfanyl)pyrimidin-2-yl]carbamoyl]benzenesulfonamide; Escherichia coli [Yu 2007]
- 2-ethoxy-2-oxoethyl 3-[(4,6-dimethoxypyrimidin-2-yl)oxy]-5-methyl[1,1'-biphenyl]-2-carboxylate; Arabidopsis thaliana [Li 2018]
- 2-fluoro-N-[(4-methoxy-6-methyl-1,3,5-triazin-2-yl)carbamoyl]-6-nitrobenzenesulfonamide; Amaranthus retroflexus, Brassica napus, Digitaria adscendens, Echinochloa crus-galli [Wei 2017]
- 2-fluoro-N-[(4-methoxy-6-methyl-1,3,5-triazin-2-yl)carbamoyl]-6-nitrobenzenesulfonamide (44.5% inhibition at 10 mg/l); Arabidopsis thaliana [Wei 2017]
- 2-fluoro-N-[(4-methoxy-6-methylpyrimidin-2-yl)carbamoyl]-6-nitrobenzenesulfonamide; Amaranthus retroflexus, Brassica napus, Digitaria adscendens, Echinochloa crus-galli [Wei 2017]
- 2-fluoro-N-[(4-methoxy-6-methylpyrimidin-2-yl)carbamoyl]-6-nitrobenzenesulfonamide (67.9% inhibition at 10 mg/l); Arabidopsis thaliana [Wei 2017]
- 2-fluoro-N-[(4-methylpyrimidin-2-yl)carbamoyl]-6-nitrobenzenesulfonamide; Amaranthus retroflexus, Brassica napus, Digitaria adscendens, Echinochloa crus-galli [Wei 2017]
- 2-fluoro-N-[(4-methylpyrimidin-2-yl)carbamoyl]-6-nitrobenzenesulfonamide (72.6% inhibition at 10 mg/l); Arabidopsis thaliana [Wei 2017]
- 2-iodo-N-[(4-methoxy-6-methylpyrimidin-2-yl)carbamoyl]-6-nitrobenzenesulfonamide; Amaranthus retroflexus, Brassica napus, Digitaria adscendens, Echinochloa crus-galli [Wei 2017]
- 2-iodo-N-[(4-methoxy-6-methylpyrimidin-2-yl)carbamoyl]-6-nitrobenzenesulfonamide (68.9% inhibition at 10 mg/l); Arabidopsis thaliana [Wei 2017]
- 2-iodo-N-[(4-methylpyrimidin-2-yl)carbamoyl]-6-nitrobenzenesulfonamide; Amaranthus retroflexus, Brassica napus, Digitaria adscendens, Echinochloa crus-galli [Wei 2017]
- 2-iodo-N-[(4-methylpyrimidin-2-yl)carbamoyl]-6-nitrobenzenesulfonamide (68.5% inhibition at 10 mg/l); Arabidopsis thaliana [Wei 2017]
- 2-methoxy-2-oxoethyl 3-[(4,6-dimethoxypyrimidin-2-yl)oxy]-5-methyl[1,1'-biphenyl]-2-carboxylate; Arabidopsis thaliana [Li 2018]
- 2-nitro-5-(phenylsulfonyl)phenyl 4-chlorobenzoate; Mycobacterium tuberculosis [Gokhale 2015]
- 2-oxobutanoate; Neurospora crassa [Glatzer 1972]
- 2-oxobutanoate (inhibits formation of acetolactate from pyruvate); Euglena gracilis [Oda 1982]
- 2-oxobutanoate (isoenzyme I has lower sensitivity to inhibition than isoenzyme III); Escherichia coli [DeFelice 1978]
- 2-oxoisovalerate (competitive); Corynebacterium glutamicum [Krause 2010]
- 2-phenyl-3-[[3-(trifluoromethyl)benzoyl]oxy]quinazolin-4(3H)-one; Mycobacterium tuberculosis [Gokhale 2015]
- 2-phenyl-3-{[3-(trifluoromethyl)benzoyl]oxy}quinazolin-4-one; Escherichia coli [Gokhale 2015]
- 2-substituted-8-(4,6-dimethoxypyrimidin-2-yloxy)-4-methylphthalazin-1-one derivatives (synthesis of diverse derivatives and inhibitory potency, overview); Arabidopsis thaliana [Li 2006]
- 3'-chloro-3-[(4,6-dimethoxypyrimidin-2-yl)oxy]-5-methylbiphenyl-2-carboxylic acid; Arabidopsis thaliana [Li 2018]
- 3-(7H-cyclopenta[b]pyridin-5-yl)-N-[(2-nitrophenyl)sulfanyl]alanine (inhibition profile and inhibition of root growth, overview); Brassica rapa subsp. oleifera [Wang 2007]
- 3-[(3-bromobenzoyl)oxy]-2-phenylquinazolin-4(3H)-one; Mycobacterium tuberculosis [Gokhale 2015]
- 3-[(3-bromobenzoyl)oxy]-2-phenylquinazolin-4-one; Escherichia coli [Gokhale 2015]

References:
[Oda 1982] Oda, Y.; Nakano, Y.; Kitaoka, S. Properties and regulation of valine-sensitive acetolactate synthase from mitochondria of Euglena gracilis (1982), J. Gen. Microbiol., 128, 1211-1216.
[DeFelice 1978] DeFelice, M.; Squires, C.; Levinthal, M. A comparative study of the acetohydroxy acid synthase isoenzymes of Escherichia coli K-12 (1978), Biochim. Biophys. Acta, 541, 9-17.
[Holtzclaw 1975] Holtzclaw, W.D.; Chapman, L.F Degradative acetolactate synthase of Bacillus subtilis: purification and properties (1975), J. Bacteriol., 121, 917-922.
[Glatzer 1972] Glatzer, L.; Eakin, E.; Wagner, R.P. Acetohydroxy acid synthetase with a pH optimum of 7.5 from Neurospora crassa mitochondria: characterization and partial purification (1972), J. Bacteriol., 112, 453-464.
[Phalip 1995] Phalip, V.; Schmitt, P.; Divies, C. Purification and characterization of the catabolic alpha-acetolactate synthase from Leuconostoc mesenteroides subsp. cremonis (1995), Curr. Microbiol., 31, 316-321.
[Xing 1994] Xing, R.; Whitman, W.B. Purification and characterization of the oxygen-sensitive acetohydroxy acid synthase from the archaebacterium Methanococcus aeolicus (1994), J. Bacteriol., 176, 1207-1213.
[Shin 2000] Shin, H.J.; Chong, C.K.; Chang, S.I.; Choi, J.D. Structural and functional role of cysteinyl residues in tobacco acetolactate synthase (2000), Biochem. Biophys. Res. Commun., 271, 801-806.
[Oh 2001] Oh, K.J.; Park, E.J.; Yoon, M.Y.; Han, T.R.; Choi, J.D. Roles of histidine residues in tobacco acetolactate synthase (2001), Biochem. Biophys. Res. Commun., 282, 1237-1243.
[Yoon 2002] Yoon, T.Y.; Chung, S.M.; Chang, S.I.; Yoon, M.Y.; Hahn, T.R.; Choi, J.D. Roles of lysine 219 and 255 residues in tobacco acetolactate synthase (2002), Biochem. Biophys. Res. Commun., 293, 433-439.
[Le 2005a] Le, D.T.; Yoon, M.Y.; Tae Kim, Y.; Choi, J.D. Two consecutive aspartic acid residues conferring herbicide resistance in tobacco acetohydroxy acid synthase (2005), Biochim. Biophys. Acta, 1749, 103-112.
[Lee 2002] Lee, B.W.; Choi, J.D.; Yoon, M.Y. Steady-state kinetics of the recombinant acetohydroxy acid synthase from tobacco (2002), Bull. Korean Chem. Soc., 23, 765-768.
[Carroll 1999] Carroll, N.M.; Ross, R.P.; Kelly, S.M.; Price, N.C.; Sheehan, D.; Cogan, T.M. Characterization of recombinant acetolactate synthase from Leuconostoc lactis NCW1 (1999), Enzyme Microb. Technol., 25, 61-67.
[Vinogradov 2006] Vinogradov, V.; Vyazmensky, M.; Engel, S.; Belenky, I.; Kaplun, A.; Kryukov, O.; Barak, Z.; Chipman, D.M. Acetohydroxyacid synthase isozyme I from Escherichia coli has unique catalytic and regulatory properties (2006), Biochim. Biophys. Acta, 1760, 356-363.
[Wang 2007] Wang, J.G.; Xiao, Y.J.; Li, Y.H.; Ma, Y.; Li, Z.M. Identification of some novel AHAS inhibitors via molecular docking and virtual screening approach (2007), Bioorg. Med. Chem., 15, 374-380.
[Choi 2006] Choi, K.; Noh, K.M.; Choi, J.; Park, J.; Won, H.; Kim, J.; Kim, J.; Yoon, M. Sulfonylurea is a non-competitive inhibitor of acetohydroxyacid synthase from Mycobacterium tuberculosis (2006), Bull. Korean Chem. Soc., 27, 1697-1700.
[Chipman 2006] Chipman, D.M.; Duggleby, R.G.; Tittmann, K. Mechanisms of acetohydroxyacid synthases (2006), Curr. Opin. Chem. Biol., 10, 88.
[Choi 2005] Choi, K.J.; Yu, Y.G.; Hahn, H.G.; Choi, J.D.; Yoon, M.Y. Characterization of acetohydroxyacid synthase from Mycobacterium tuberculosis and the identification of its new inhibitor from the screening of a chemical library (2005), FEBS Lett., 579, 4903-4910.
[Li 2006] Li, Y.X.; Luo, Y.P.; Xi, Z.; Niu, C.; He, Y.Z.; Yang, G.F. Design and syntheses of novel phthalazin-1(2H)-one derivatives as acetohydroxyacid synthase inhibitors (2006), J. Agric. Food Chem., 54, 9135-9139.
[Le 2005c] Le, D.T.; Yoon, M.Y.; Kim, Y.T.; Choi, J.D. Roles of three well-conserved arginine residues in mediating the catalytic activity of tobacco acetohydroxy acid synthase (2005), J. Biochem., 138, 35-40.
[Nelson 2008] Nelson, D.; Duxbury, T. The distribution of acetohydroxyacid synthase in soil bacteria (2008), Antonie van Leeuwenhoek, 93, 123-132.
[Choi 2007a] Choi, K.J.; Noh, K.M.; Kim, D.E.; Ha, B.H.; Kim, E.E.; Yoon, M.Y. Identification of the catalytic subunit of acetohydroxyacid synthase in Haemophilus influenzae and its potent inhibitors (2007), Arch. Biochem. Biophys., 466, 24-30.
[Choi 2007b] Choi, K.; Pham, C.N.; Jung, H.; Han, S.; Choi, J.; Kim, J.; Yoon, M. Expression of acetohydroxyacid synthase from Bacillus anthracis and its potent inhibitors (2007), Bull. Korean Chem. Soc., 28, 1109-1113.
[Yu 2007] Yu, Z.; Niu, C.; Ban, S.; Wen, X.; Xi, Z. Study on structure-activity relationship of mutation-dependent herbicide resistance acetohydroxyacid synthase through 3D-QSAR and mutation (2007), Chin. Sci. Bull., 52, 1929-1941.
[Sohn 2008] Sohn, H.; Lee, K.S.; Ko, Y.K.; Ryu, J.W.; Woo, J.C.; Koo, D.W.; Shin, S.J.; Ahn, S.J.; Shin, A.R.; Song, C.H.; Jo, E.K.; Park, J.K.; Kim, H.J. In vitro and ex vivo activity of new derivatives of acetohydroxyacid synthase inhibitors against Mycobacterium tuberculosis and non-tuberculous mycobacteria (2008), Int. J. Antimicrob. Agents, 31, 567-571.
[He 2007] He, Y.Z.; Li, Y.X.; Zhu, X.L.; Xi, Z.; Niu, C.; Wan, J.; Zhang, L.; Yang, G.F. Rational design based on bioactive conformation analysis of pyrimidinylbenzoates as acetohydroxyacid synthase inhibitors by integrating molecular docking, CoMFA, CoMSIA, and DFT calculations (2007), J. Chem. Inf. Model., 47, 2335-2344.
[Roy 2009] Roy, K.; Paul, S. Docking and 3D-QSAR studies of acetohydroxy acid synthase inhibitor sulfonylurea derivatives (2009), J. Mol. Model., 16, 951-964.
[Duggleby 2008] Duggleby, R.G.; McCourt, J.A.; Guddat, L.W. Structure and mechanism of inhibition of plant acetohydroxyacid synthase (2008), Plant Physiol. Biochem., 46, 309-324.
[Uchino 2007a] Uchino, A.; Watanabe, H. Effects of pyruvate and sucrose on acetolactate synthase activity in Lindernia species and Schoenoplectus juncoides in an in vivo assay (2007), Weed Biol. Manag., 7, 184-187.
[Krause 2010] Krause, F.S.; Blombach, B.; Eikmanns, B.J. Metabolic engineering of Corynebacterium glutamicum for 2-ketoisovalerate production (2010), Appl. Environ. Microbiol., 76, 8053-8061.
[Pham 2010] Pham, N.C.; Moon, J.Y.; Cho, J.H.; Lee, S.J.; Park, J.S.; Kim, D.E.; Park, Y.; Yoon, M.Y. Characterization of acetohydroxyacid synthase I from Escherichia coli K-12 and identification of its inhibitors (2010), Biosci. Biotechnol. Biochem., 74, 2281-2286.
[Vyazmensky 2000] Vyazmensky, M.; Barak, Z.; Chipman, D.M., Eichler, J. Characterization of acetohydroxy acid synthase activity in the archaeon Haloferax volcanii (2000), Comp. Biochem. Physiol. B Biochem. Mol. Biol., 125, 205-210.
[Gokhale 2015] Gokhale, K.; Tilak, B. Mechanisms of bacterial acetohydroxyacid synthase (AHAS) and specific inhibitors of Mycobacterium tuberculosis AHAS as potential drug candidates against tuberculosis (2015), Curr. Drug Targets, 16, 689-699.
[Lee 2013b] Lee, S.; Kim, J.; La, I.; Kim, S.; Yoon, M. Characterization of recombinant FAD-independent catabolic acetolactate synthase from Enterococcus faecalis V583 (2013), Enzyme Microb. Technol., 52, 54-59.
[Lee 2015] Lee, S.C.; Jung, I.P.; Baig, I.A.; Chien, P.N.; La, I.J.; Yoon, M.Y. Mutational analysis of critical residues of FAD-independent catabolic acetolactate synthase from Enterococcus faecalis V583 (2015), Int. J. Biol. Macromol., 72, 104-109.
[Liu 2015] Liu, W.; Yuan, G.; Du, L.; Guo, W.; Li, L.; Bi, Y.; Wang, J. A novel Pro197Glu substitution in acetolactate synthase (ALS) confers broad-spectrum resistance across ALS inhibitors (2015), Pestic. Biochem. Physiol., 117, 31-38.
[Cheng 2016] Cheng, M.; Yoshiyasu, H.; Okano, K.; Ohtake, H.; Honda, K. Redirection of the reaction specificity of a thermophilic acetolactate synthase toward acetaldehyde formation (2016), PLoS ONE, 11, e0146146.
[Huppatz 1985b] Huppatz, J.L.; Casida, J.E. Acetohydroxyacid synthase inhibitors N-phthalyl-L-valine anilide and related compounds (1985), Z. Naturforsch. C, 40, 652-656 .
[Baig 2015] Baig, I.A.; Moon, J.Y.; Lee, S.C.; Ryoo, S.W.; Yoon, M.Y. Development of ssDNA aptamers as potent inhibitors of Mycobacterium tuberculosis acetohydroxyacid synthase (2015), Biochim. Biophys. Acta, 1854, 1338-1350 .
[Wei 2017] Wei, W.; Zhou, S.; Cheng, D.; Li, Y.; Liu, J.; Xie, Y.; Li, Y.; Li, Z. Design, synthesis and herbicidal activity study of aryl 2,6-disubstituted sulfonylureas as potent acetohydroxyacid synthase inhibitors (2017), Bioorg. Med. Chem. Lett., 27, 3365-3369 .
[Lu 2015] Lu, W.; Baig, I.A.; Sun, H.J.; Cui, C.J.; Guo, R.; Jung, I.P.; Wang, D.; Dong, M.; Yoon, M.Y.; Wang, J.G. Synthesis, crystal structure and biological evaluation of substituted quinazolinone benzoates as novel antituberculosis agents targeting acetohydroxyacid synthase (2015), Eur. J. Med. Chem., 94, 298-305 .
[Qu 2017] Qu, R.Y.; Yang, J.F.; Devendar, P.; Kang, W.M.; Liu, Y.C.; Chen, Q.; Niu, C.W.; Xi, Z.; Yang, G.F. Discovery of New 2-[(4,6-Dimethoxy-1,3,5-triazin-2-yl)oxy]-6-(substituted phenoxy)benzoic acids as flexible inhibitors of Arabidopsis thaliana acetohydroxyacid synthase and its P197L Mutant (2017), J. Agric. Food Chem., 65, 11170-11178 .
[Li 2018] Li, K.J.; Qu, R.Y.; Liu, Y.C.; Yang, J.F.; Devendar, P.; Chen, Q.; Niu, C.W.; Xi, Z.; Yang, G.F. Design, synthesis, and herbicidal activity of pyrimidine-biphenyl hybrids as novel acetohydroxyacid synthase inhibitors (2018), J. Agric. Food Chem., 66, 3773-3782 .